EC 1.2.1.30: carboxylate reductase (NADP+) (BRENDA) (part 5 of 5)

Protein in Moorella thermoacetica: studied in [Butler 2020]
Reaction and mechanism in Moorella thermoacetica: an aromatic aldehyde + NADP+ + AMP + diphosphate = an aromatic acid + NADPH + H+ + ATP (carboxylic acid and ATP are first bound in the A-domain, wherein the alpha-phosphate of ATP is attacked by the acid, releasing pyrophosphate and forming an acyl-adenylate complex. The CAR enzyme then undergoes a domain shift into a thiolation state where the adenylate is then attacked by the thiol group on the phosphopantetheine arm at the carbonyl carbon, forming a thioester and releasing AMP. The CAR enzyme then undergoes another domain shift where the phosphopantetheine arm is exposed in the R-domain. Finally, the thioester is reduced by NADPH, producing the aldehyde product while returning the phosphopantetheine arm to its thiol form) [Butler 2020]
Substrates and products in Moorella thermoacetica: aromatic carboxylate + NADPH + H+ + ATP => aromatic aldehyde + NADP+ + AMP + diphosphate [Butler 2020]; carboxylic acid reductases (CARs) catalyze the two-electron reduction of carboxylic acids to aldehydes. The substrate scope of CARs is broad, encompassing a wide range of aromatic and aliphatic substrates [Butler 2020]
Cofactors in Moorella thermoacetica: ATP [Butler 2020]; NADPH [Butler 2020]
Metals and ions in Moorella thermoacetica: Mg2+ (required) [Butler 2020]
Activators (+) in Moorella thermoacetica: for activation, CARs require PPTase-mediated posttranslational modification of the T-domain. Through the activity of PPTase, a phosphopantetheine arm is covalently bound to a highly conserved serine domain in the T-domain. The flexibility and length of this phosphopantetheine arm enables this activated residue to transition between the A- and R-domain active sites [Butler 2020]
Function in Moorella thermoacetica: evolution (CAR phylogenetic analysis and tree) [Butler 2020]; structure-function analysis and structure comparisons [Butler 2020]; physiological function (CARs, or aryl-aldehyde oxidoreductases, are Mg2+-dependent multi-domain enzymes that irreversibly catalyze the reduction of carboxylic acids to aldehydes at the cost of one ATP and one NADPH. CARs have a broad substrate scope, encompassing a wide range of aromatic and aliphatic carboxylic acids) [Butler 2020]
Post-translational modification in Moorella thermoacetica: phosphopantetheinylation (posttranslational phosphopantetheinylation of a serine group in the recombinant CAR that is necessary for activity) [Butler 2020]
Subunits in Moorella thermoacetica: the structure of CARs is characterized through three functional domains: an N-terminal adenylation domain (A-domain), a thiolation or peptidyl carrier protein domain (T-domain), and a C-terminal reduction domain (R-domain). Structure comparisons, overview. The A-domains of CARs are members of the ANL superfamily of adenylating enzymes. The T-domain is between 80 and 120 residues in length and is highly dynamic in nature, due to the flexible linker regions connecting the alpha helix bundle to neighboring domains in NRPSs and CARs. Domain crystal structures of CARs have demonstrated the dynamic nature of the T-domain, with the activated phosphopantetheinyl-serine positioned away from A-domains in the adenylation state (ATP bound) and situated between 20-50 A from A-domains in the thiolation state (AMP bound). While the T-domain is flexible, its short amino acid length and current domain crystal structures indicate that domain shifts involve dynamic rearrangement in both the A- and R-domains as well. Reduction domain structure and activity, molecular dynamics (MD) study [Butler 2020]
Application in Moorella thermoacetica: synthesis (carboxylic acid reductases (CARs) catalyze the conversion of carboxylic acids to aldehydes, which are a valuable class of chemicals for many consumer and industrial applications. CARs generally exhibit broad substrate specificity that encompasses aromatic, aliphatic, and di/tri-carboxylic acids, enabling the development of biosynthetic pathways to a wide array of potential aldehyde products. De novo biosynthesis utilizing CARs have produced industrially relevant products including aromatic aldehydes, fatty and aromatic alcohols, and alkanes. De novo synthetic pathways implementing CARs have enabled the production of sustainable aldehyde products or utilized highly reactive aldehydes as intermediates in the production of chemicals including amines, alcohols, and alkanes. Aromatic aldehydes, such as vanillin, benzaldehyde, and cinnamaldehyde are particularly valuable in the fragrance and flavoring industries and are produced from petroleum feedstocks in large quantities. Aldehydes as reactive intermediates in biosynthetic pathways, overview) [Butler 2020]
Names used in Moorella thermoacetica: aryl-aldehyde oxidoreductase [Butler 2020]; CAR [Butler 2020]; Carboxylic acid reductase [Butler 2020]

Protein in Nocardia brasiliensis: studied in [Finnigan 2017]
Reaction and mechanism in Nocardia brasiliensis: an aromatic aldehyde + NADP+ + AMP + diphosphate = an aromatic acid + NADPH + H+ + ATP (product inhibition by NADP+, adenosine monophosphate, and diphosphate indicates that the binding of substrates at the adenylation domain is ordered with ATP binding first, proposed catalytic mechanism in 4 steps, overview. The first two steps, the relatively unreactive carboxylic acid is activated to form a thioester with the phosphopantetheine arm at the N-terminal adenylation domain (1) ATP and a carboxylic acid enter the active site of the adenylation domain in which the alpha-phosphate of ATP is attacked by an O atom from the carboxylic acid to form an AMP-acyl phosphoester with the release of diphosphate.(2) The thiol group of the phosphopantetheine arm can then attack the carbonyl carbon atom of the AMP-acyl phosphoester intermediate nucleophilically to release AMP and to form an acyl thioester with the phosphopantetheine arm. (3) The phosphopantetheine arm transfers to the C-terminal reductase domain in which (4) the thioester is reduced by NADPH, the aldehyde and NADP+ are released, and the thiol of the phosphopantetheine arm is regenerated in the process) [Finnigan 2017]
Substrates and products in Nocardia brasiliensis: aromatic acid + NADPH + H+ + ATP -> aromatic aldehyde + NADP+ + AMP + diphosphate [Finnigan 2017]; enzyme CAR prefers substrates in which the carboxylic acid is the only polar or charged group, which gives a useful insight into the substrate specificity of the enzymes. Model development for the prediction of CAR reactivity [Finnigan 2017]
Cofactors in Nocardia brasiliensis: ATP [Finnigan 2017]; NADPH [Finnigan 2017]
Inhibitors (-) in Nocardia brasiliensis: AMP (product inhibition) [Finnigan 2017]; diphosphate (product inhibition) [Finnigan 2017]; NADP+ (product inhibition) [Finnigan 2017]
Cloning in Nocardia brasiliensis: DNA and amino acid sequence determination and analysis, phylogenetic analysis [Finnigan 2017]
Application in Nocardia brasiliensis: synthesis (carboxylic acid reductases are important enzymes in the toolbox for sustainable chemistry and provide specific use as biocatalysts, application for the reduction of fatty acids to fatty alcohols) [Finnigan 2017]
Names used in Nocardia brasiliensis: CAR [Finnigan 2017]; Carboxylic acid reductase [Finnigan 2017]

Protein in Syncephalastrum racemosum: studied in [Finnigan 2017]
Reaction and mechanism in Syncephalastrum racemosum: an aromatic aldehyde + NADP+ + AMP + diphosphate = an aromatic acid + NADPH + H+ + ATP (product inhibition by NADP+, adenosine monophosphate, and diphosphate indicates that the binding of substrates at the adenylation domain is ordered with ATP binding first, proposed catalytic mechanism in 4 steps, overview. The first two steps, the relatively unreactive carboxylic acid is activated to form a thioester with the phosphopantetheine arm at the N-terminal adenylation domain (1) ATP and a carboxylic acid enter the active site of the adenylation domain in which the alpha-phosphate of ATP is attacked by an O atom from the carboxylic acid to form an AMP-acyl phosphoester with the release of diphosphate.(2) The thiol group of the phosphopantetheine arm can then attack the carbonyl carbon atom of the AMP-acyl phosphoester intermediate nucleophilically to release AMP and to form an acyl thioester with the phosphopantetheine arm. (3) The phosphopantetheine arm transfers to the C-terminal reductase domain in which (4) the thioester is reduced by NADPH, the aldehyde and NADP+ are released, and the thiol of the phosphopantetheine arm is regenerated in the process) [Finnigan 2017]
Substrates and products in Syncephalastrum racemosum: aromatic acid + NADPH + H+ + ATP -> aromatic aldehyde + NADP+ + AMP + diphosphate [Finnigan 2017]; the enzyme is active against C2-C18 fatty acids [Finnigan 2017]
Cofactors in Syncephalastrum racemosum: ATP [Finnigan 2017]; NADPH [Finnigan 2017]
Inhibitors (-) in Syncephalastrum racemosum: AMP (product inhibition) [Finnigan 2017]; diphosphate (product inhibition) [Finnigan 2017]; NADP+ (product inhibition) [Finnigan 2017]
Cloning in Syncephalastrum racemosum: DNA and amino acid sequence determination and analysis, phylogenetic analysis [Finnigan 2017]
Application in Syncephalastrum racemosum: synthesis (carboxylic acid reductases are important enzymes in the toolbox for sustainable chemistry and provide specific use as biocatalysts, application for the reduction of fatty acids to fatty alcohols) [Finnigan 2017]
Names used in Syncephalastrum racemosum: CAR [Finnigan 2017]; Carboxylic acid reductase [Finnigan 2017]

Protein in Nocardia sp.: car (Q6RKB1) [He 2004]
Substrates and products in Nocardia sp.: benzoate + NADPH + ATP -> benzaldehyde + NADP+ + AMP + phosphate (best substrate) [He 2004]; coniferic acid + NADPH + ATP -> coniferyl aldehyde + NADP+ + AMP + phosphate [He 2004]; vanillic acid + NADPH + H+ + ATP -> vanillin + NADP+ + AMP + diphosphate [He 2004]
Cofactors in Nocardia sp.: no cofactor: NADH [He 2004]; NADPH [He 2004]
Specific activity in Nocardia sp.: 0.11 µmol/min/mg (pH 7.5, 25°C, recombinant enzyme with His-tag) [He 2004]
Subunits in Nocardia sp.: x * 128300, deduced from gene sequence, x * 132400, SDS-PAGE, recombinant enzyme carrying His-tag [He 2004]
Molecular weight in Nocardia sp.: 128300 Da (x * 128300, deduced from gene sequence, x * 132400, SDS-PAGE, recombinant enzyme carrying His-tag) [He 2004]; 132400 Da (x * 128300, deduced from gene sequence, x * 132400, SDS-PAGE, recombinant enzyme carrying His-tag) [He 2004]
pI in Nocardia sp.: 4.9 (calculated from amino acid sequence) [He 2004]
Purification in Nocardia sp.: recombinant enzyme with his-tag [He 2004]

Protein in Mycobacterium marinum ATCC BAA-535: car (B2HN69) [Finnigan 2017, BRENDA reference 763290, Kramer 2019, Butler 2020]
Natural substrates and products in Mycobacterium marinum ATCC BAA-535: aromatic carboxylate + NADPH + H+ + ATP => aromatic aldehyde + NADP+ + AMP + diphosphate [BRENDA reference 763290]; benzoate + NADPH + H+ + ATP => benzaldehyde + NADP+ + AMP + diphosphate [Kramer 2019]; vanillate + NADPH + H+ + ATP => vanillin + NADP+ + AMP + diphosphate [Kramer 2019]
Substrates and products in Mycobacterium marinum ATCC BAA-535: aromatic acid + NADPH + H+ + ATP -> aromatic aldehyde + NADP+ + AMP + diphosphate [Finnigan 2017]; the enzyme is active against C2-C18 fatty acids. Enzyme CAR prefers substrates in which the carboxylic acid is the only polar or charged group, which gives a useful insight into the substrate specificity of the enzymes. Model development for the prediction of CAR reactivity [Finnigan 2017]; CAR enzymes exhibit a broad substrate tolerance for the conversion of organic acids to the respective aldehydes [BRENDA reference 763290]; 3-hydroxypropionate + NADPH + H+ + ATP => 3-hydroxypropanal + NADP+ + AMP + diphosphate [Kramer 2019]; 4-hydroxybutyrate + NADPH + H+ + ATP => 4-hydroxybutanal + NADP+ + AMP + diphosphate [Kramer 2019]; substrate specificity of recombinant hybrid mutant enzymes, overview [Kramer 2019]; aromatic carboxylate + NADPH + H+ + ATP => aromatic aldehyde + NADP+ + AMP + diphosphate [Butler 2020]; carboxylic acid reductases (CARs) catalyze the two-electron reduction of carboxylic acids to aldehydes. The substrate scope of CARs is broad, encompassing a wide range of aromatic and aliphatic substrates [Butler 2020]

Protein in Amorphotheca resinae: F328 [Kato 1990]
Natural substrates and products in Amorphotheca resinae: aromatic acids + NADPH + H+ + ATP -> aromatic aldehydes + NADP+ + AMP + diphosphate + H2O [Kato 1990]
Substrates and products in Amorphotheca resinae: benzoic acid + NADPH + H+ + ATP -> benzaldehyde + NADP+ + AMP + diphosphate [Kato 1990]
Cofactors in Amorphotheca resinae: ATP [Kato 1990]; NADPH [Kato 1990]
Metals and ions in Amorphotheca resinae: Mg2+ (required) [Kato 1990]
Specific activity in Amorphotheca resinae: 0.008 µmol/min/mg (induced cells) [Kato 1990]

Protein in Nocardia asteroides JCM 3016: JCM 3016 [Kato 1990]; studied in [Finnigan 2017]
Natural substrates and products in Nocardia asteroides JCM 3016: aromatic acids + NADPH + H+ + ATP -> aromatic aldehydes + NADP+ + AMP + diphosphate + H2O [Kato 1990]
Substrates and products in Nocardia asteroides JCM 3016: benzoic acid + NADPH + H+ + ATP -> benzaldehyde + NADP+ + AMP + diphosphate [Kato 1990]; aromatic acid + NADPH + H+ + ATP -> aromatic aldehyde + NADP+ + AMP + diphosphate [Finnigan 2017]; the enzyme prefers benzoates and aliphatic acids that are substituted with a phenyl group in the 3-position. No reaction of this CAR with simple aliphatic acids [Finnigan 2017]

Protein in Nocadia sp. NRRL 5646: studied in [Li 1997]
Substrates and products in Nocadia sp. NRRL 5646: (R)-ibuprofen + NADPH + ATP -> (2R)-2-(4-(2-methylpropyl)phenyl)propanal + NADP+ + AMP + H2O [Li 1997]; aromatic acids + NADPH + H+ + ATP => aromatic aldehydes + NADP+ + AMP + diphosphate + H2O [Li 1997]; benzoic acid + NADPH + H+ + ATP -> benzaldehyde + NADP+ + AMP + diphosphate (the reaction proceeds via benzoyladenosine 5'-monophosphate which is further reduced by NADPH to benzaldehyde) [Li 1997]; ibuprofen + NADPH + ATP -> 2-(4-isobutylphenyl)propanal + NADP+ + AMP + H2O [Li 1997]; other substrates are phenyl-substituted aliphatic acids, heterocyclic carboxylic acids, polyaromatic ring carboxylic acids, ibuprofen and its (R)-(-) isomer [Li 1997]

Protein in Neurospora crassa 74-OR23-1A / Neurospora crassa ATCC 24698 / Neurospora crassa CBS 708.71 / Neurospora crassa DSM 1257 / Neurospora crassa FGSC 987: NCU05000 (Q7RW48) [Stolterfoht 2018]
Substrates and products in Neurospora crassa 74-OR23-1A / Neurospora crassa ATCC 24698 / Neurospora crassa CBS 708.71 / Neurospora crassa DSM 1257 / Neurospora crassa FGSC 987: cinnamate + NADPH + H+ + ATP -> cinnamaldehyde + NADP+ + AMP + diphosphate [Stolterfoht 2018]; hexanoate + NADPH + H+ + ATP -> hexanal + NADP+ + AMP + diphosphate [Stolterfoht 2018]; NcCAR wild-type and mutants efficiently reduce aliphatic acids [Stolterfoht 2018]; piperonylate + NADPH + H+ + ATP -> piperonylaldehyde + NADP+ + AMP + diphosphate [Stolterfoht 2018]

Protein in Amorphotheca resinae F328: F328 [Kato 1990]
Natural substrates and products in Amorphotheca resinae F328: aromatic acids + NADPH + H+ + ATP -> aromatic aldehydes + NADP+ + AMP + diphosphate + H2O [Kato 1990]
Substrates and products in Amorphotheca resinae F328: benzoic acid + NADPH + H+ + ATP -> benzaldehyde + NADP+ + AMP + diphosphate [Kato 1990]

Protein in Aspergillus terreus FGSC A1156 / Aspergillus terreus NIH 2624: ATEG_03630 (Q0CRQ4) [BRENDA reference 763290]
Natural substrates and products in Aspergillus terreus FGSC A1156 / Aspergillus terreus NIH 2624: aromatic carboxylate + NADPH + H+ + ATP => aromatic aldehyde + NADP+ + AMP + diphosphate [BRENDA reference 763290]
Substrates and products in Aspergillus terreus FGSC A1156 / Aspergillus terreus NIH 2624: CAR enzymes exhibit a broad substrate tolerance for the conversion of organic acids to the respective aldehydes [BRENDA reference 763290]

Protein in Segniliparus rotundus ATCC BAA-972 / Segniliparus rotundus CDC 1076 / Segniliparus rotundus CIP 108378 / Segniliparus rotundus DSM 44985 / Segniliparus rotundus JCM 13578: car (D6Z860) [BRENDA reference 763290]
Natural substrates and products in Segniliparus rotundus ATCC BAA-972 / Segniliparus rotundus CDC 1076 / Segniliparus rotundus CIP 108378 / Segniliparus rotundus DSM 44985 / Segniliparus rotundus JCM 13578: aromatic carboxylate + NADPH + H+ + ATP => aromatic aldehyde + NADP+ + AMP + diphosphate [BRENDA reference 763290]
Substrates and products in Segniliparus rotundus ATCC BAA-972 / Segniliparus rotundus CDC 1076 / Segniliparus rotundus CIP 108378 / Segniliparus rotundus DSM 44985 / Segniliparus rotundus JCM 13578: CAR enzymes exhibit a broad substrate tolerance for the conversion of organic acids to the respective aldehydes [BRENDA reference 763290]

References:
[Kato 1990] Kato, N.; Konishi, H.; Masuda, M.; Joung, E.H.; Shimao, M.; Sakazawa, C. Reductive transformation of benzoate by Nocardia asteroides and hormoconis resinae (1990), J. Ferment. Bioeng., 69, 220-223.
[Li 1997] Li, T.; Rosazza, J.P.N. Purification, characterization, and properties of an aryl aldehyde oxidoreductase from Nocardia sp. strain NRRL 5646 (1997), J. Bacteriol., 179, 3482-3487.
[He 2004] He, A.; Li, T.; Daniels, L.; Fotheringham, I.; Rosazza, J.P.N. Nocardia sp. carboxylic acid reductase: cloning, expression, and characterization of a new aldehyde oxidoreductase family (2004), Appl. Environ. Microbiol., 70, 1874-1881.
[Finnigan 2017] Finnigan, W.; Thomas, A.; Cromar, H.; Gough, B.; Snajdrova, R.; Adams, J.P.; Littlechild, J.A.; Harmer, N.J. Characterization of carboxylic acid reductases as enzymes in the toolbox for synthetic chemistry (2017), ChemCatChem, 9, 1005-1017 .
[Stolterfoht 2018] Stolterfoht, H.; Steinkellner, G.; Schwendenwein, D.; Pavkov-Keller, T.; Gruber, K.; Winkler, M. Identification of key residues for enzymatic carboxylate reduction (2018), Front. Microbiol., 9, 250 .
[BRENDA reference 763290] BRENDA reference 763290 
[Kramer 2019] Kramer, L.; Le, X.; Hankore, E.D.; Wilson, M.A.; Guo, J.; Niu, W. Engineering and characterization of hybrid carboxylic acid reductases (2019), J. Biotechnol., 304, 52-56 .
[Butler 2020] Butler, N.; Kunjapur, A.M. Carboxylic acid reductases in etabolic engineering (2020), J. Biotechnol., 307, 1-14 .